# TGFB2
Organism: Homo sapiens
Identifier: P61812
Protein name: Transforming growth factor beta-2 proprotein

Regulation collected from pathway and interaction resources:
TGFB2 (Transforming growth factor beta-2 proprotein) activates TGFB2 [HINT, HPRD, NetPath, SIGNOR; PMID 25209176, 34349032, 34785671, 37279271, 11157754, 11278442, 12729750, 16885528]
EMILIN1 (EMILIN-1) inhibits TGFB2 [ACSN, CellChatDB-cofactors; PMID 14557817, 16474430, 17934056, 20519943, 21900405, 2190045]
TGFBR2 (TGF-beta receptor type-2) inhibits TGFB2 [CellCall, Cui2007, HINT, HPMR, HPRD, NetPath, PhosphoPoint, SPIKE, Wang; PMID 28192420, 28228478, 12809600, 11157754, 8106553, 12729750]
TGFBR1 (TGF-beta receptor type-1) inhibits TGFB2 [CellCall, Cui2007, DIP, HPMR, HPRD, NetPath, PhosphoPoint, SPIKE, Wang; PMID 10187774, 12809600, 11157754, 7608141]
TGFB1 (Transforming growth factor beta-1 proprotein) inhibits TGFB2 [HINT, HPRD, Wang; PMID 11483955, 33961781, 11157754]
THBS1 (Thrombospondin-1) activates TGFB2 [ACSN, CellChatDB-cofactors; PMID 21900405, 22943793, 8349738]
CCN2 (CCN family member 2) activates TGFB2 [HPRD, Wang; PMID 10457363]
FMOD (Fibromodulin) inhibits TGFB2 [CellChatDB-cofactors, HPRD; PMID 8093006]
TGFB3 (Transforming growth factor beta-3 proprotein) inhibits TGFB2 [HPRD, Wang; PMID 11157754]
Signalling regulators without a cited paper, each activates TGFB2: ATF2, ATF7, EPAS1, FOS, HIF1A, IHH, IL4, JUN, NFKB1, PDPK1, PTCH1, RELA, SERPINH1 [Wang]; FST [CellChatDB-cofactors]
Signalling regulators without a cited paper, each inhibits TGFB2: BAMBI, FKBP1A, IFNG, RB1, SMAD2, SMAD3 [Wang]; DCN, INHBA, INHBB, INHBC, INHBE, LEFTY1, LEFTY2, LTBP1 [CellChatDB-cofactors, Wang]; LUM [KEGG]
ATF2 (Cyclic AMP-dependent transcription factor ATF-2) activates (majority of sources) or inhibits TGFB2 [CytReg, ExTRI, NTNU.Curated, RegNetwork, TRED, TRRUST, DoRothEA confidence A; PMID 1400310, 26225425, 8119953]
CREB1 (Cyclic AMP-responsive element-binding protein 1) induces transcription of TGFB2 [CytReg, ExTRI, GEREDB, NTNU.Curated, RegNetwork, TRED, DoRothEA confidence D; PMID 10567368, 11776974, 20629536]
USF1 (Upstream stimulatory factor 1) induces transcription of TGFB2 [CytReg, DoRothEA-A, GEREDB, HTRI, HTRIdb, RegNetwork, TRED, TRRUST, DoRothEA confidence A; PMID 10567368, 11776974, 8943301]
USF2 (Upstream stimulatory factor 2) induces transcription of TGFB2 [CytReg, DoRothEA-A, GEREDB, HTRI, HTRIdb, RegNetwork, TRED, TRRUST, DoRothEA confidence A; PMID 10567368, 11776974, 8943301]
ATF1 (Cyclic AMP-dependent transcription factor ATF-1) induces transcription of TGFB2 [CytReg, DoRothEA-A, ExTRI, GEREDB, HTRI, HTRIdb, RegNetwork, TRED, TRRUST, DoRothEA confidence A; PMID 10567368, 11776974]
MYC (Myc proto-oncogene protein) induces transcription of TGFB2 [DoRothEA-A, GEREDB, HTRI, HTRIdb, RegNetwork, TRED, DoRothEA confidence A; PMID 12695333, 9196027]
PAX6 (Paired box protein Pax-6) induces transcription of TGFB2 [CytReg, Pavlidis2021; PMID 19132093, 27771509]
BCL11B (B-cell lymphoma/leukemia 11B) represses transcription of TGFB2 [Pavlidis2021; PMID 23015591]
CTNNB1 (Catenin beta-1) induces transcription of TGFB2 [TFactS; PMID 15579438]
DNMT3A (DNA (cytosine-5)-methyltransferase 3A) represses transcription of TGFB2 [GOA; PMID 23042785]
E2F1 (Transcription factor E2F1) induces transcription of TGFB2 [CytReg, PAZAR, RegNetwork, TRED, DoRothEA confidence A; PMID 15290353]
GATA2 (Endothelial transcription factor GATA-2) represses transcription of TGFB2 [HOCOMOCO, ORegAnno, PAZAR, DoRothEA confidence A; PMID 22951020]
IRF8 (Interferon regulatory factor 8) induces transcription of TGFB2 [CytReg; PMID 21731497]
MKX (Homeobox protein Mohawk) induces transcription of TGFB2 [CytReg; PMID 25332192]
PAX3 (Paired box protein Pax-3) induces transcription of TGFB2 [CytReg; PMID 16787918]
PRRX1 (Paired mesoderm homeobox protein 1) induces transcription of TGFB2 [CytReg; PMID 18296734]
RFX1 (MHC class II regulatory factor RFX1) induces transcription of TGFB2 [NTNU.Curated; PMID 22582395]
RXRA (Retinoic acid receptor RXR-alpha) represses transcription of TGFB2 [CytReg; PMID 10052935]
TBX2 (T-box transcription factor TBX2) induces transcription of TGFB2 [GOA; PMID 22186728]
VDR (Vitamin D3 receptor) induces transcription of TGFB2 [CytReg; PMID 10052935]
WT1 (Wilms tumor protein) represses transcription of TGFB2 [GOA; PMID 23042785]
Transcription factors without a cited paper, each induces transcription of TGFB2: ARNT [KEGG-MEDICUS]
hsa-miR-141-3p targets the mRNA of TGFB2 [miRTarBase, miRecords; PMID 18483486, 28115163]
hsa-miR-29b targets the mRNA of TGFB2 [miRTarBase; PMID 23354167, 31850164]
hsa-miR-7-5p targets the mRNA of TGFB2 [miRTarBase; PMID 33100909, 35251919]
hsa-miR-142-5p targets the mRNA of TGFB2 [ncRDeathDB; PMID 25586666]
hsa-miR-193;hsa-miR-193a targets the mRNA of TGFB2 [miRTarBase; PMID 26822621]
hsa-miR-199a-5p targets the mRNA of TGFB2 [miRTarBase; PMID 27842518]
hsa-miR-200a-3p targets the mRNA of TGFB2 [miRTarBase; PMID 27267902]
hsa-miR-21 targets the mRNA of TGFB2 [miRTarBase; PMID 27388239]
hsa-miR-324-5p targets the mRNA of TGFB2 [miRTarBase; PMID 31858815]
hsa-miR-378a-3p targets the mRNA of TGFB2 [miRTarBase; PMID 27855367]
hsa-miR-599 targets the mRNA of TGFB2 [miRTarBase; PMID 33819188]
hsa-miR-6766-3p targets the mRNA of TGFB2 [miRTarBase; PMID 34930304]
SRA1 acts on TGFB2 [LncRNADisease; PMID 20219889]
Binding partners, no direction known: APP [HINT, HPRD, IntAct, Lit-BM-17, SPIKE; PMID 12867422, 2119582, 25241761, 17145710]

Intercellular roles and location: ecm, extracellular, intracellular, ligand, secreted
SIGNOR pathways: TGF-beta Signaling; myCAF signaling in PDAC
NetPath pathways: Transforming growth factor beta (TGF-beta) receptor
SignaLink pathways: Receptor tyrosine kinase; TGF